A KEGG ortholog group

Reactions catalysed:
- Protein lysine + S-Adenosyl-L-methionine <=> Protein N6-methyl-L-lysine + S-Adenosyl-L-homocysteine (R03875)
- S-Adenosyl-L-methionine + Protein N6-methyl-L-lysine <=> S-Adenosyl-L-homocysteine + Protein N6,N6-dimethyl-L-lysine (R04866)
- S-Adenosyl-L-methionine + Protein N6,N6-dimethyl-L-lysine <=> S-Adenosyl-L-homocysteine + Protein N6,N6,N6-trimethyl-L-lysine (R04867)

Pathways:
- Lysine degradation (map00310)
- Metabolic pathways (map01100)

Diseases:
- Autosomal dominant intellectual developmental disorder (H00773)
- Primary dystonia (H00831)
- Follicular lymphoma (H01613)

Functional classification:
- KEGG Orthology (KO) > Brite Hierarchies > Protein families: genetic information processing > Transcription factors
- KEGG Orthology (KO) > Brite Hierarchies > Protein families: genetic information processing > Chromosome and associated proteins
- Enzymes > 2. Transferases > 2.1  Transferring one-carbon groups > 2.1.1  Methyltransferases > 2.1.1.354  [histone H3]-lysine4 N-trimethyltransferase
- Transcription factors > Eukaryotic type > Zinc finger > CXXC CpG-binding proteins
- Chromosome and associated proteins > Eukaryotic type > Histone modification proteins > HMTs (histone methyltransferases) > HKMTs (histone lysine methyltransferases)
- Chromosome and associated proteins > Eukaryotic type > Histone modification proteins > HMT complexes > MLL3/MLL4 complex

This ortholog is [histone H3]-lysine4 N-trimethyltransferase MLL4.
KEGG ortholog K14959
Symbol: MLL4
EC: 2.1.1.354

Genes in model organisms:
- Homo sapiens (human): KMT2B
- Mus musculus (house mouse): Kmt2b
- Rattus norvegicus (rat): Kmt2b
- Danio rerio (zebrafish): kmt2ba, kmt2bb

Cross-references:
- GO: 0042800

References:
- Demers C et al. Activator-mediated recruitment of the MLL2 methyltransferase complex to the beta-globin locus. Mol Cell 27:573-84 (2007) doi:10.1016/j.molcel.2007.06.022
- Cho YW et al. PTIP associates with MLL3- and MLL4-containing histone H3 lysine 4 methyltransferase complex. J Biol Chem 282:20395-406 (2007) doi:10.1074/jbc.M701574200
